IGHD (Homo sapiens): relations recorded in Comparative Toxicogenomics Database

IGHD is affected by N-methyl-4-phenylpyridinium [PMID 24810058]; Zinc deficiency [PMID 18356318]; cadmium atom [PMID 24376830]; cadmium dichloride [PMID 21457566]; formaldehyde [PMID 27905399]; lead(0) [PMID 19921347]; nickel atom [PMID 23195993]; perfluorohexanesulfonic acid [PMID 25812627]; perfluorononanoic acid [PMID 25812627]; perfluorooctane-1-sulfonic acid [PMID 25812627]; perfluorooctanoic acid [PMID 25812627].